Col24a1 (MGI:MGI:1918605)
GO-CAM causal activity model. Organism: Mus musculus.

Annotated activities:
- Col24a1 acts causally upstream of or within hematopoietic progenitor cell differentiation [PMID 24029230]